Tricarboxylic acid cycle in Flavobacterium psychrophilum (strain ATCC 49511 / DSM 21280 / CIP 103535 / JIP02/86)

Class: Carbohydrate metabolism

Sub-pathway: oxaloacetate from (S)-malate (quinone route)
Step 1 of 1: Probable malate:quinone oxidoreductase, gene mqo (FP1752), UniProt A6H0E6, EC 1.1.5.4
  (S)-malate + a quinone = a quinol + oxaloacetate [RHEA:46012]
  Cofactors: FAD
  Evidence for the pathway: by sequence model

Sub-pathway: succinate from succinyl-CoA (ligase route)
Step 1 of 1: Succinate--CoA ligase [ADP-forming] subunit beta, gene sucC (FP0908), UniProt A6GY30, EC 6.2.1.5
  succinyl-CoA + ADP + phosphate => succinate + ATP + CoA [RHEA:17661]
  succinyl-CoA + GDP + phosphate => GTP + succinate + CoA [RHEA:22120]
  Cofactors: Mg(2+)
  Evidence for the pathway: by sequence model
